Reaction: CMP (MNXM1103302) + 3',8'-LD1 (MNXM8082) = CMP-N-acetyl-beta-neuraminate (MNXM1103953) + Sialyl-3-paragloboside (MNXM9109)
Not balanced or not checked.
Compounds:
- CMP (MNXM1103302; chebi:60377), C9H12N3O8P, charge -2, SMILES NC1=NC(=O)N([C@@H]2O[C@H](COP(=O)([O-])[O-])[C@@H](O)[C@H]2O)C=C1
- 3',8'-LD1 (MNXM8082; biggM:acnacngal14acglcgalgluside_hs)
- CMP-N-acetyl-beta-neuraminate (MNXM1103953; chebi:57812), C20H29N4O16P, charge -2, SMILES CC(=O)N[C@H]1[C@H]([C@H](O)[C@H](O)CO)O[C@](OP(=O)([O-])OC[C@H]2O[C@@H](N3C=CC(N)=NC3=O)[C@H](O)[C@@H]2O)(C(=O)[O-])C[C@@H]1O
- Sialyl-3-paragloboside (MNXM9109; biggM:acngal14acglcgalgluside_hs), C56H95N3O31*, charge -1, SMILES [*]C(=O)N[C@@H](CO[C@@H]1O[C@H](CO)[C@@H](O[C@@H]2O[C@H](CO)[C@H](O)[C@H](O[C@@H]3O[C@H](CO)[C@@H](O[C@@H]4O[C@H](CO)[C@H](O)[C@H](O[C@]5(C(=O)[O-])C[C@H](O)[C@@H](NC(C)=O)C([C@H](O)[C@H](O)CO)O5)[C@H]4O)[C@H](O)[C@H]3NC(C)=O)[C@H]2O)[C@H](O)[C@H]1O)[C@H](O)/C=C/CCCCCCCCCCCCC

The same reaction in each source database:
- BiGG: CMP C9H12N3O8P + H+ + 3',8'-LD1 = CMP-N-acetylneuraminate + Sialyl-3-paragloboside
- BiGG: H+ + 3',8'-LD1 + CMP C9H12N3O8P = Sialyl-3-paragloboside + CMP-N-acetylneuraminate

Names: Alpha-N-Acetylneuraminate Alpha-2, 8-Sialyltransferase; Alpha-2,8-sialyltransferase 8E

Source identifiers: BiGG HMR_0877, BiGG ST8SIA56g
MetaNetX MNXR104590
